# PRKG2 (protein kinase cGMP-dependent 2)

Organism: Bos taurus
Source: PhosphoSitePlus kinase-substrate dataset
Notation: residue and position, then seven residues on each side, with modifiable residues in lower case

Substrates (2):
- GUCA1B (guanylate cyclase activator 1B): S201 ISQQRRKsAMF____ (in vitro, human kinase)
- CHRM3 (cholinergic receptor muscarinic 3): S482 ITKRKRMsLIKEKKA in 7tm_1 (in vitro, human kinase)
